# Doravirine and islatravir
KEGG drug D13246
Also called: Idvynso (TN)

## Properties
* Component: Doravirine, (Islatravir hydrate | Islatravir)

## Efficacy
* Antiviral

## Diseases
* HIV-1 infection

## Targets
* HIV-1 reverse transcriptase

## Metabolism
* Enzyme: CYP3A

## Class
* Antiviral
* DG03107  Anti-HIV agent
* Metabolizing enzyme substrate
* DG01633  CYP3A/CYP3A4 substrate

## Classification
* Therapeutic category of drugs in Japan > 6  Agents against pathologic organisms and parasites > 62  Chemotherapeutics > 625  Antivirals > 6250  Antivirals
* Drug groups > Antiviral > DG03107  Anti-HIV agent
* Drug groups > Metabolizing enzyme substrate > DG01633  CYP3A/CYP3A4 substrate
* Antimicrobials > Antivirals > Genome replication inhibitor > HIV reverse transcriptase inhibitor
* New drug approvals in the USA [br08319.html] > New molecular entities and new therapeutic biological products
* New drug approvals in Japan [br08318.html] > Drugs with new active ingredients
* New drug approvals in the USA, Europe and Japan [br08328.html] > Approval dates by FDA, EMA and PMDA
* Drug metabolizing enzymes and transporters [br08309.html] > Drug metabolizing enzymes

## Comment
* Doravirine is primarily metabolized by CYP3A.
* Therapeutic category: 6250
* Product: D13246<JP/US>

## Cross-references
* PubChem: 527701149
